Lpcat3 (MGI:MGI:1315211)
Organism: Mus musculus
Type: Gene Ontology causal activity model

Annotated activities:
- Lpcat3 has 1-acylglycerophosphocholine O-acyltransferase activity [sequence orthology: GO_REF:0000008]
- Lpcat3 acts causally upstream of or within regulation of plasma lipoprotein particle levels [mutant phenotype: PMID 22511767]